# st3gal3a, ST3 beta-galactoside alpha-2,3-sialyltransferase 3a (Danio rerio)

Lipid-related gene in the LIPID MAPS Proteome Database (LMP011654). Gene ID 393326. UniProt Q7T3B9.

Synonyms: siat6; st3gal3; zgc:63978
GO function: sialyltransferase activity (IEA)
GO process: protein glycosylation (IEA)
GO component: integral component of Golgi membrane (IEA)
Domains: Glycosyl transferase, family 29; Sialyltransferase